Regulation of NFKB signaling pathway by SUMO
The Role of Ubiquitination and Sumoylation in Diabetic Nephropathy. Chenlin Gao, et al. Biomed Res Int. 2014;2014:160692. PMC4065738, F3

Regulation of NF-κB signaling pathway by SUMO. Multiple signal transduction molecules of NF-κB pathway, such as IκBα, NEMO, RelA, and P100, can be modified by SUMO. After SUMO-1 conjugated to NEMO, the IKK would be activated, similarly, SUMOylation IκBα conjugated to the SUMO-1, and this would lead to the degradation of IκBα and activation of the NF-κB pathway. And the SUMOylation of RelA and P100 was in accord with NEMO.

Candidate Homo sapiens genes, from OCR of the figure and alias matching: NFKB1, IKBKB, NFKBIA, IKBKG, CHUK
